Curated chemical-gene interactions, Comparative Toxicogenomics Database
Organism: Homo sapiens

The compound results in decreased activity of protein:
- ACHE (PMID 33844597)

Compound: Meptazinol (MeSH D008621)
